Left side:
- 3-methyl-1,2-didehydro-2,3-dihydrosqualene: CHEBI:70860; formula C31H52, charge 0; SMILES C=C(C)C(C)CC/C(C)=C/CC/C(C)=C/CC/C=C(\C)CC/C=C(\C)CCC=C(C)C
- S-adenosyl-L-methionine [S-adenosyl-L-methionine zwitterion]: CHEBI:59789; formula C15H23N6O5S, charge 1; SMILES C[S+](CC[C@H]([NH3+])C(=O)[O-])C[C@H]1O[C@@H](n2cnc3c(N)ncnc32)[C@H](O)[C@@H]1O
Right side:
- 3,22-dimethyl-1,2,23,24-tetradehydro-2,3,22,23-tetrahydrosqualene: CHEBI:70861; formula C32H54, charge 0; SMILES C=C(C)C(C)CC/C(C)=C/CC/C(C)=C/CC/C=C(\C)CC/C=C(\C)CCC(C)C(=C)C
- S-adenosyl-L-homocysteine [S-adenosyl-L-homocysteine zwitterion]: CHEBI:57856; formula C14H20N6O5S, charge 0; SMILES Nc1ncnc2c1ncn2[C@@H]1O[C@H](CSCC[C@H]([NH3+])C(=O)[O-])[C@@H](O)[C@H]1O
- H(+) [hydron]: CHEBI:15378; formula H, charge 1; SMILES [H+]
Reaction SMILES (left to right): C=C(C)C(C)CC/C(C)=C/CC/C(C)=C/CC/C=C(\C)CC/C=C(\C)CCC=C(C)C.C[S+](CC[C@H]([NH3+])C(=O)[O-])C[C@H]1O[C@@H](N2C=NC3=C2N=CN=C3N)[C@H](O)[C@@H]1O>>C=C(C)C(C)CC/C(C)=C/CC/C(C)=C/CC/C=C(\C)CC/C=C(\C)CCC(C)C(=C)C.NC1=NC=NC2=C1N=CN2[C@@H]1O[C@H](CSCC[C@H]([NH3+])C(=O)[O-])[C@@H](O)[C@H]1O.[H+]
Status: approved, chemically balanced.

Literature: PMID:22241476

These participants make up RHEA:34651: 3-methyl-1,2-didehydro-2,3-dihydrosqualene + S-adenosyl-L-methionine = 3,22-dimethyl-1,2,23,24-tetradehydro-2,3,22,23-tetrahydrosqualene + S-adenosyl-L-homocysteine + H(+)
Cross-references: MetaCyc RXN-13285; KEGG R10168
Comment: RHEA:34651 part of RHEA:34643
